Kinetic measurements of one enzymatic reaction
Homo sapiens:
  - forward direction; rate law Michaelis-Menten; recombinant; pH 7.5; Km(Acetoacetate) 0.000213 ± 3.9e-05 M, concentration(Na+) 0.1 M

Reaction: Acetoacetate + Na+ <-> Acetoacetate + Na+ (SABIO-RK)